MNXR199216: alpha-(1->3)-L-fucosyltransferase

Reaction: GDP + III3,IV2Fuca,IV3Gala-nLc4-Cer = GDP-L-fucose + Type II B antigen
Not balanced or not checked.
Compounds:
- GDP (MNXM1103287; keggG:G10620)
- III3,IV2Fuca,IV3Gala-nLc4-Cer (MNXM512872; keggG:G01439)
- GDP-L-fucose (MNXM731357; keggG:G10615)
- Type II B antigen (MNXM736102; keggG:G00052)
EC numbers: 2.4.1.65 (3-galactosyl-N-acetylglucosaminide 4-alpha-L-fucosyltransferase)

The same reaction in each source database:
- KEGG R13174 (alpha-(1->3)-L-fucosyltransferase): Type II B antigen + GDP-L-fucose <=> III3,IV2Fuca,IV3Gala-nLc4-Cer + GDP
